MNXR176450: RXN-12563.c

Reaction: Lecithin + an 11-cis retinol-[cellular-retinol-binding-protein] = 2-Acylglycero-Phosphocholines + a cellular-retinol-binding protein + an 11-cis-retinyl ester
Not balanced or not checked.
Compounds:
- Lecithin (MNXM1107699; seedM:cpd11624), C10H18NO8P*2, charge 0, SMILES [*]C(=O)OCC(COP(=O)([O-])OCC[N+](C)(C)C)OC([*])=O
- an 11-cis retinol-[cellular-retinol-binding-protein] (MNXM16929; metacycM:CRPB-11-Cis-Retinol), C20H30O*, charge 0, SMILES [*]~OC/C=C(C)/C=C\C=C(C)\C=C\C1=C(C)CCCC1(C)C
- 2-Acylglycero-Phosphocholines (MNXM478419; seedM:cpd21856), C9H19NO7P*, charge 0, SMILES [*]C(=O)O[C@H](CO)COP(=O)([O-])OCC[N+](C)(C)C
- a cellular-retinol-binding protein (MNXM7159; metacycM:Cellular-Retinol-Binding-Proteins)
- an 11-cis-retinyl ester (MNXM9666; metacycM:11-Cis-Retinyl-Esters), C21H29O2*, charge 0, SMILES [*]C(=O)OC/C=C(C)/C=C\C=C(C)\C=C\C1=C(C)CCCC1(C)C
EC numbers: 2.3.1.135 (phosphatidylcholine--retinol O-acyltransferase)

The same reaction in each source database:
- ModelSEED rxn23004 (RXN-12563.c): Lecithin + CRPB-11-Cis-Retinol = 11-Cis-Retinyl-Esters + 2-Acylglycero-Phosphocholines + Cellular-Retinol-Binding-Proteins
